Organism: Citrobacter koseri (strain ATCC BAA-895 / CDC 4225-83 / SGSC4696)

Sub-pathway: AMP from ADP
Step 1 of 1: Adenylate kinase, gene adk (CKO_02675), UniProt A8AJW9, EC 2.7.4.3
  AMP + ATP = 2 ADP [RHEA:12973]
  Location: Cytoplasm
  Function: Catalyzes the reversible transfer of the terminal phosphate group between ATP and AMP. Plays an important role in cellular energy homeostasis and in adenine nucleotide metabolism.
  Evidence for the pathway: by sequence model

Sub-pathway: AMP from adenine
Step 1 of 1: Adenine phosphoribosyltransferase, gene apt (CKO_02680), UniProt A8AJX4, EC 2.4.2.7
  AMP + diphosphate = 5-phospho-alpha-D-ribose 1-diphosphate + adenine [RHEA:16609]
  Location: Cytoplasm
  Evidence for the pathway: by sequence model

Pathway: AMP biosynthesis via salvage pathway (purine metabolism) in Citrobacter koseri (strain ATCC BAA-895 / CDC 4225-83 / SGSC4696).
